PIGK: pathway-derived functional interactions
Reactome functional interaction network. Organism: Homo sapiens.

PIGK acts on [catalysis] PLAUR.
PIGK is functionally linked, without direction, to [same complex] GPAA1, PIGS, PIGT, PIGU.